# glcC regulon

Organism: Escherichia coli str. K-12 substr. MG1655
Source: Abasy Atlas

Activated targets (6):
- glcD (b2979), glycolate oxidase, predicted FAD-linked subunit: strong evidence
- glcE (b4468), glycolate oxidase, predicted FAD-binding subunit: strong evidence
- glcF (b4467), glycolate oxidase, predicted iron-sulfur subunit: strong evidence
- glcG (b2977), conserved protein: strong evidence
- glcA (b2975), glycolate / lactate:H+ symporter: strong evidence
- glcB (b2976), malate synthase G: strong evidence

Repressed targets (1):
- glcC (b2980), GlcC transcriptional dual regulator: strong evidence

Regulator gene: b2980, DNA-binding transcriptional dual regulator GlcC
